Data on one enzyme class from the literature (BRENDA) (part 3 of 3)
Reaction: 2 L-glutamate + NADP+ = L-glutamine + 2-oxoglutarate + NADPH + H+

Dincturk, H.; Cunin, R.; Akce, H. Expression and functional analysis of glutamate synthase small subunit-like proteins from archaeon Pyrococcus horikoshii (2011), Microbiol. Res., 166, 294-303 .
Organisms: Pyrococcus horikoshii, Pyrococcus horikoshii OT-3, Pyrococcus horikoshii OT3
Substrates and products: L-glutamine + 2-oxoglutarate + NADPH + H+ -> L-glutamate + NADP+ (NADPH-dependent oxidoreductase activity using artificial electron acceptors iodonitrotetrazolium chloride at thermophilic conditions) [Pyrococcus horikoshii, Pyrococcus horikoshii OT3, Pyrococcus horikoshii OT-3]
Subunits: x * 52400, calculated from sequence [Pyrococcus horikoshii]; x * 51900, calculated from sequence [Pyrococcus horikoshii OT3]
Thermal stability: 80 °C (enzyme extract is clearly very stable) [Pyrococcus horikoshii]
Cloning: a construct with the His-tag extension is cloned and expressed in Escherichia coli as soluble protein [Pyrococcus horikoshii]; expressed in native form (GLTY1) as well as with an added His-tag (GLTY2). A construct with the His-tag extension is cloned and expressed in Escherichia coli as soluble protein [Pyrococcus horikoshii OT3]

Swuec, P.; Chaves-Sanjuan, A.; Camilloni, C.; Vanoni, M.A.; Bolognesi, M. Cryo-EM structures of Azospirillum brasilense glutamate synthase in its oligomeric assemblies (2019), J. Mol. Biol., 431, 4523-4526 .
Organisms: Azospirillum brasilense
Cofactors: FAD the isoalloxazine ring is almost solvent inaccessible, neighboring residues are Ile98, Pro100, Leu186, Ile191, Lys195, Leu266, Asp300, Thr301, Asp304, Leu450 and Val451, together with backbone atoms of the surrounding regions; [4Fe-4S]-center the [4Fe-4S]+1,+2 cluster A displays three Cys and one Glu ligands for the Fe atoms. Residues Cys105 and Cys60 are linked to Fe1 and Fe2, respectively and the Fe3 atom shows bidentate coordination to Glu125 carboxylate, Fe4 is coordinated to Cys99, whose Calpha atom falls 5 A from FAD dimethyl-benzene ring C8 methyl. All Cys ligands to the [4Fe-4S]+1,+2 cluster B (Cys48, Cys51, Cys56, Cys109) are comprised in small subunit GltD loops at the interface with GltB
Crystal structure: cryo-electron microscopy structures of GltS in oligomeric states alpha4beta3, alpha4beta4, alpha6beta4 and alpha6beta6, in the 3.5- to 4.1 A resolution range

Enzyme: EC 1.4.1.13: glutamate synthase (NADPH).
Dincturk 2011b, Protein: PH0876 (O58606) [Pyrococcus horikoshii, Pyrococcus horikoshii OT-3]; PH1873 (O59547) [Pyrococcus horikoshii OT3]
Dincturk 2011b, Names used: PH0876 [Pyrococcus horikoshii]; PH1873 [Pyrococcus horikoshii OT3]
Swuec 2019, Protein: gltB (Q05755) (and Q05756 Q05755 i.e. large chain GltB, Q05756 i.e. small chain GltD)
Swuec 2019, Names used: GltS